RREB1 (ras responsive element binding protein 1)
Homo sapiens, TRRUST v2

Content: regulatory links found by sentence-based text mining and checked by hand

Repressed targets (1):
- KLK3 (kallikrein related peptidase 3): PMID 17550981

Targets, direction not stated (1):
- SLC39A3 (solute carrier family 39 member 3): PMID 21613827
